Organism: Mus musculus

Receptors in cell-cell communication lists:
1. Ifnar1 (Interferon alpha/beta receptor 1): listed by OmniPath ligrecextra; stimulation; PMID 21856167, 8181059, 1834641, 17174979, 7623815, 11698684, 7592797, 21854986, 7932753, 23331499, 9334213
2. Ifnar2 (Interferon alpha/beta receptor 2): listed by OmniPath ligrecextra; stimulation; PMID 10984492, 10395669, 10339405, 11278538, 21856167, 11888273, 17001036, 17174979, 21854986, 7623815, 11698684, 8969169, 20496919, 8181059, 21819146, 18027911, 23331499

Ligand: Q810G3